microRNA: hsa-miR-362-3p
Species: Homo sapiens
Database: DIANA-TarBase

Experimentally supported targets (144):
- ABCC5 (ATP binding cassette subfamily C member 5)
- ABLIM1 (actin binding LIM protein 1)
- ACVR1 (activin A receptor type 1)
- AKAP13 (A-kinase anchoring protein 13)
- ALDH1A1 (aldehyde dehydrogenase 1 family member A1)
- ANKRD40 (ankyrin repeat domain 40)
- ANKRD46 (ankyrin repeat domain 46)
- ANKRD52 (ankyrin repeat domain 52)
- APOBEC2 (apolipoprotein B mRNA editing enzyme catalytic subunit 2)
- AQP3 (aquaporin 3 (Gill blood group))
- ARID1A (AT-rich interaction domain 1A)
- ARNT (aryl hydrocarbon receptor nuclear translocator)
- ASB1 (ankyrin repeat and SOCS box containing 1)
- ASPH (aspartate beta-hydroxylase)
- ATXN1 (ataxin 1)
- BAZ2A (bromodomain adjacent to zinc finger domain 2A)
- BCLAF1 (BCL2 associated transcription factor 1)
- BHLHE40 (basic helix-loop-helix family member e40)
- BTBD9 (BTB domain containing 9)
- C1orf216 (chromosome 1 open reading frame 216)
- C6orf62 (chromosome 6 open reading frame 62)
- CA12 (carbonic anhydrase 12)
- CBX1 (chromobox 1)
- CCDC88C (coiled-coil and HOOK domain protein 88C)
- CCDC91 (coiled-coil domain containing 91)
- CDC50B (cell division cycle 50 P4-ATPase accessory subunit B)
- CHD2 (chromodomain helicase DNA binding protein 2)
- CITED2 (Cbp/p300 interacting transactivator with ED-rich tail 2)
- CLDND1 (claudin domain containing 1)
- COQ5 (coenzyme Q5, methyltransferase)
- CRKL (CRK like proto-oncogene, adaptor protein)
- CRY2 (cryptochrome circadian regulator 2)
- CSNK1E (casein kinase 1 epsilon)
- CXCL3 (C-X-C motif chemokine ligand 3)
- DAAM1 (dishevelled associated activator of morphogenesis 1)
- DDR2 (discoidin domain receptor tyrosine kinase 2)
- DENND11 (DENN domain containing 11)
- DGCR2 (DiGeorge syndrome critical region gene 2)
- DHX9 (DExH-box helicase 9)
- DKK1 (dickkopf Wnt signaling pathway inhibitor 1)
- DTX3L (deltex E3 ubiquitin ligase 3L)
- DUSP2 (dual specificity phosphatase 2)
- EPS15L1 (epidermal growth factor receptor pathway substrate 15 like 1)
- ERO1B (endoplasmic reticulum oxidoreductase 1 beta)
- ETS1 (ETS proto-oncogene 1, transcription factor)
- FAM53C (family with sequence similarity 53 member C)
- FBL (fibrillarin rRNA 2'-O-methyltransferase)
- FBXO30 (F-box protein 30)
- FKBP10 (FKBP prolyl isomerase 10)
- FYCO1 (FYVE and coiled-coil domain autophagy adaptor 1)
- GIGYF1 (GRB10 interacting GYF protein 1)
- GNB2 (G protein subunit beta 2)
- GOLGB1 (golgin B1)
- H1-0 (H1.0 linker histone)
- H4C1 (H4 clustered histone 1)
- HARBI1 (harbinger transposase derived 1)
- HIPK1 (homeodomain interacting protein kinase 1)
- HIVEP1 (HIVEP zinc finger 1)
- HMGA2 (high mobility group AT-hook 2)
- HNRNPC (heterogeneous nuclear ribonucleoprotein C)
- HSPA9 (heat shock protein family A (Hsp70) member 9)
- IGF2 (insulin like growth factor 2)
- IGF2R (insulin like growth factor 2 receptor)
- IL1R1 (interleukin 1 receptor type 1)
- INHBA (inhibin subunit beta A)
- ITGA2 (integrin subunit alpha 2)
- JMY (junction mediating and regulatory protein, p53 cofactor)
- KHSRP (KH-type splicing regulatory protein)
- LIMD1 (LIM domain containing 1)
- LOXL2 (lysyl oxidase like 2)
- MACC1 (MET transcriptional regulator MACC1)
- MAP4K4 (mitogen-activated protein kinase kinase kinase kinase 4)
- MAPKAPK2 (MAPK activated protein kinase 2)
- MED13L (mediator complex subunit 13L)
- MEF2A (myocyte enhancer factor 2A)
- METTL9 (methyltransferase 9, His-X-His N1(pi)-histidine)
- MLXIPL (MLX interacting protein like)
- MPP3 (MAGUK p55 scaffold protein 3)
- MTMR9 (myotubularin related protein 9)
- MVB12B (multivesicular body subunit 12B)
- MYADM (myeloid associated differentiation marker)
- NCKAP1 (NCK associated protein 1)
- NEK7 (NIMA related kinase 7)
- NFKBIA (NFKB inhibitor alpha)
- NR2C2 (nuclear receptor subfamily 2 group C member 2)
- NR3C1 (nuclear receptor subfamily 3 group C member 1)
- NRP1 (neuropilin 1)
- NSD1 (nuclear receptor binding SET domain protein 1)
- NUCKS1 (nuclear casein kinase and cyclin dependent kinase substrate 1)
- NUDT5 (nudix hydrolase 5)
- NUP88 (nucleoporin 88)
- OSMR (oncostatin M receptor)
- PAIP2B (poly(A) binding protein interacting protein 2B)
- PHTF2 (putative homeodomain transcription factor 2)
- PKD1 (polycystin 1, transient receptor potential channel interacting)
- PKIA (cAMP-dependent protein kinase inhibitor alpha)
- PTDSS1 (phosphatidylserine synthase 1)
- PTP4A1 (protein tyrosine phosphatase 4A1)
- PTPN1 (protein tyrosine phosphatase non-receptor type 1)
- QNG1 (Q-nucleotide N-glycosylase 1)
- RAB1A (RAB1A, member RAS oncogene family)
- RBM3 (RNA binding motif protein 3)
- RBPJ (recombination signal binding protein for immunoglobulin kappa J region)
- REEP4 (receptor accessory protein 4)
- RNF213 (ring finger protein 213)
- RNF24 (ring finger protein 24)
- RUBCN (rubicon autophagy regulator)
- RUNX1 (RUNX family transcription factor 1)
- SASH1 (SAM and SH3 domain containing 1)
- SBNO1 (strawberry notch homolog 1)
- SCGN (secretagogin, EF-hand calcium binding protein)
- SCN9A (sodium voltage-gated channel alpha subunit 9)
- SECISBP2L (SECIS binding protein 2 like)
- SERPINE1 (serpin family E member 1)
- SERPINE2 (serpin family E member 2)
- SERTAD2 (SERTA domain containing 2)
- SLC1A5 (solute carrier family 1 member 5)
- SLC25A46 (solute carrier family 25 member 46)
- SLC7A11 (solute carrier family 7 member 11)
- SLC7A2 (solute carrier family 7 member 2)
- SLIT2 (slit guidance ligand 2)
- SNPH (syntaphilin)
- SPAG7 (sperm associated antigen 7)
- SPATA13 (spermatogenesis associated 13)
- SPOP (speckle type BTB/POZ protein)
- SQLE (squalene epoxidase)
- STAU1 (staufen double-stranded RNA binding protein 1)
- SUZ12 (SUZ12 polycomb repressive complex 2 subunit)
- SYNE3 (spectrin repeat containing nuclear envelope family member 3)
- TFCP2 (transcription factor CP2)
- TGOLN2 (trans-golgi network protein 2)
- TMBIM6 (transmembrane BAX inhibitor motif containing 6)
- TNFRSF10D (TNF receptor superfamily member 10d)
- TNRC6B (trinucleotide repeat containing adaptor 6B)
- TUSC2 (tumor suppressor 2, mitochondrial calcium regulator)
- TXLNA (taxilin alpha)
- USP22 (ubiquitin specific peptidase 22)
- VPS26A (VPS26 retromer complex component A)
- WDR76 (WD repeat domain 76)
- YWHAH (tyrosine 3-monooxygenase/tryptophan 5-monooxygenase activation protein eta)
- ZBTB1 (zinc finger and BTB domain containing 1)
- ZCCHC2 (zinc finger CCHC-type containing 2)
- ZFP30 (ZFP30 zinc finger protein)
- ZFP91 (ZFP91 zinc finger protein, atypical E3 ubiquitin ligase)
